Pathway figure: Histone methyltransferases and demethylases in endothelial cells, macrophages, and vascular smooth muscle cells
Paper: Role of histone post-translational modifications in atherosclerosis and the therapeutic potential of targeting epigenetic modifiers. Lili Wu, et al. Front Cell Dev Biol. 2025 Dec 01;13(NA). PMC12702955, F2
Candidate Homo sapiens genes, from OCR of the figure and alias matching: VCAM1, ICAM1, EZH2, KDM6B, TH, SUV39H1, ARG1, NFKB2, CXCL10, KDM4B, KDM5B, SMYD2

Caption: Role of histone methyltransferases and demethylases in endothelial cells, macrophages, and vascular smooth muscle cells. Under the combined influence of cytokines, oxidized low-density lipoproteins and blood flow, the expression of histone methyltransferases and demethylases in vascular cells is regulated, which in turn affects the methylation level of histones within the cells and activates multiple signaling pathways, such as the NF-κB signaling pathway, ERK-MAPK signaling pathway and JAK/STAT signaling pathway, to regulate gene expression and cellular dysfunction. EZH2, enhancer of zeste homolog, histone methyltransferase; KDMs, lysine demethylases; SUV39H1, histone lysine methyltransferase; DOT1L, histone methyltransferase; ↑ indicates upregulation; ↓ indicates inhibition
